Transcription factor: ara (araucan)
Species: Drosophila melanogaster
Database: DroID transcription factor to gene interactions

Targets from REDfly-18-JAN-11 (1):
- sc (scute)
